Organism: Bacteroides vulgatus ATCC 8482
Source: RegPrecise 3
Regulator type: Transcription factor
Regulation mode: repressor
Size: 1 genes in 1 operons
Method: comparative genomics reconstruction; positions are relative to the first gene's start codon

Regulated operons:
Operon feoB
  Site: ATTTAAAAACAATCTAAAT at -71 (score 6.4)
  feoB (BVU_2887): Ferrous iron transport protein B

Regulon: Fur regulon
Biological process: Iron homeostasis
Effector: Iron ion, (Fe2+)
Regulator family: FUR
Regulator locus tag: BVU_2017
Regulog: Fur - Bacteroidaceae
